microRNA: hsa-miR-3689a-3p
Species: Mus musculus
Database: miRTarBase
Content: experimentally tested microRNA to target interactions; genes are those of the organism named

Weak evidence from HITS-CLIP聽, PMID 24038734 (1):
Slc35e2
